# pyrethrolone synthase
KEGG ortholog K29094
Symbol: CYP82Q3, PYS

Pathways:
  alpha-Linolenic acid metabolism (map00592)
  Biosynthesis of secondary metabolites (map01110)
